MNXR163496: (3R)-3-hydroxy-2,3-dihydrotabersonine:acceptor oxidoreductase

Reaction: Reduced acceptor (MNXM1102419) + (3R)-1,2-didehydro-3-hydroxy-2,3-dihydrotabersonine (MNXM745516) = (3R)-3-Hydroxy-2,3-dihydrotabersonine (MNXM814670) + Acceptor (MNXM8975)
Not balanced or not checked.
EC numbers: 1.1.99.41 (3-hydroxy-1,2-didehydro-2,3-dihydrotabersonine reductase)

The same reaction in each source database:
- KEGG R11802 ((3R)-3-hydroxy-2,3-dihydrotabersonine:acceptor oxidoreductase): (3R)-3-Hydroxy-2,3-dihydrotabersonine + Acceptor <=> (3R)-3-Hydroxy-1,2-didehydro-2,3-dihydrotabersonine + Reduced acceptor
